Text mining of the figure suggests these Homo sapiens genes: EGF, EGFR, RHEB

Caption: Upstream factors of the TOR pathway. The most important factors required for the signal integration of different stimuli by TORC1 and TORC2 are shown. Factors that enhance TOR activity are shown in squares, while those that hamper TOR activity are shown in circles. Dashed lines: effect mediated via additional proteins that are not depicted in the figure.
Paper: mTOR: A Cellular Regulator Interface in Health and Disease. Fahd Boutouja, et al. Cells. 2019 Jan;8(1):18. PMC6356367, F3
Pathway figure: Upstream factors of the TOR pathway
